A logical model

Compartments: cytosol

Species
- VLA4_H: symbol S_1; initial 0; levels 0-1. Very late antigen-4 (VLA-4, an integrin dimer composed of alpha 4 and beta 1 subunits) Name: Integrin alpha-4/Integrin beta-1 Gene Name: ITGA4/ITGB1 UNIPROT ID: P13612/P05556 Gene ID: 3676/3688
- GCSF: symbol S_2; initial 0; levels 0-1. Name: Granulocyte-colony stimulating factor Gene Name: CSF3 UNIPROT ID: P09919 Gene ID: 1440
- TLR_M: symbol S_3; initial 0; levels 0-1. Name: Toll-like receptor 4 Gene Name: TLR4 UNIPROT ID: O00206 Gene ID: 7099
- ROS_H: symbol S_4; initial 0; levels 0-1. Name: Reactive oxygen species product of cellular metabolism
- IL1: symbol S_5; initial 0; levels 0-1. Name: Interleukin-1 (alpha and beta forms) Gene Name: IL1A/IL1B UniProt ID: P01583/P01584 Gene ID: 3552/3553
- CXCR4_H: symbol S_6; initial 0; levels 0-1. Name: C-X-C chemokine receptor type 4 Gene Name: CXCR4 UNIPROT ID: P61073 Gene ID: 7852
- VCAM1_M: symbol S_7; initial 0; levels 0-1. Name: Vascular cell adhesion molecule-1 Gene Name: VCAM1 UNIPROT ID: P19320 Gene ID: 7412
- CXCL12_M: symbol S_8; initial 0; levels 0-1. Name: Stromal-cell derived factor 1 Gene Name: CXCL12 UNIPROT ID: P48061 Gene ID: 6387
- GSK3B_H: symbol S_9; initial 0; levels 0-1. Name: Glycogen synthase kinase 3B Gene Name: GSK3B UNIPROT ID: P49841 Gene ID: 2932
- ERK_M: symbol S_10; initial 0; levels 0-1. Name: Extracellular signal-regulated kinase Gene Name: MAPK1 UNIPROT ID: P28482 Gene ID: 5594
- lTLR: symbol S_11; initial 0; levels 0-1. Name: Lipopolysaccharide, O-antigen synthesized by Gram-negative bacteria
- ERK_H: symbol S_12; initial 0; levels 0-1. Name: Extracellular signal-regulated kinase Gene Name: MAPK1 UNIPROT ID: P28482 Gene ID: 5594
- TLR_H: symbol S_13; initial 0; levels 0-1. Name: Toll-like receptor 4 Gene Name: TLR4 UNIPROT ID: O00206 Gene ID: 7099
- Bcatenin_H: symbol S_14; initial 0; levels 0-1. Name: B-catenin Gene Name: CTNNB1 UNIPROT ID: P35222 Gene ID: 1499
- NfkB_H: symbol S_15; initial 0; levels 0-1. Name: Necrosis factor-kB Gene Name: NFKB1 UNIPROT ID: P19838 Gene ID: 4790
- PI3KAkt_H: symbol S_16; initial 0; levels 0-1. Phosphorylation cascade PI3K -> PIP3 -> Akt Name: PI3-kinase subunit beta/Protein kinase B Gene Name: PIK3CB/AKT1 UNIPROT ID: P42338/P31749 Gene ID: 5291/207
- Gfi1_H: symbol S_17; initial 0; levels 0-1. Name: Growth factor indeptendent 1 Gene Name: GFI1 UNIPROT ID: Q99684 Gene ID: 2672
- FoxO3a_M: symbol S_18; initial 0; levels 0-1. Gene: Forkhead box O3 Gene Name: FOXO3 UNIPROT ID: O43524 Gene ID: 2309
- CXCR7_H: symbol S_19; initial 0; levels 0-1. Name: C-X-C chemokine receptor type 7 Gene Name: ACKR3 UNIPROT ID: P25106 Gene ID: 57007
- FoxO3a_H: symbol S_20; initial 0; levels 0-1. Gene: Forkhead box O3 Gene Name: FOXO3 UNIPROT ID: O43524 Gene ID: 2309
- ROS_M: symbol S_21; initial 0; levels 0-1. Name: Reactive oxygen species product of cellular metabolism
- Bcatenin_M: symbol S_22; initial 0; levels 0-1. Name: B-catenin Gene Name: CTNNB1 UNIPROT ID: P35222 Gene ID: 1499
- PI3KAkt_M: symbol S_23; initial 0; levels 0-1. Phosphorylation cascade PI3K -> PIP3 -> Akt Name: PI3-kinase subunit beta/Protein kinase B Gene Name: PIK3CB/AKT1 UNIPROT ID: P42338/P31749 Gene ID: 5291/207
- GSK3B_M: symbol S_24; initial 0; levels 0-1. Name: Glycogen synthase kinase 3B Gene Name: GSK3B UNIPROT ID: P49841 Gene ID: 2932
- NfkB_M: symbol S_25; initial 0; levels 0-1. Name: Necrosis factor-kB Gene Name: NFKB1 UNIPROT ID: P19838 Gene ID: 4790
- Cx43_M: symbol S_26; initial 0; levels 0-1. Name: Connexin 43 Gene ID: 2697 Gene Name: GJA1 UNIPROT ID: P17302

Logical rules
- VLA4_H: level 1 if S_7 = 1 and S_6 = 1; otherwise 0
   inputs: CXCR4_H (activates), VCAM1_M (activates)
   VCAM1_M activates VLA4_H in conjunction with CXCR4_H.
- GCSF: level 1 if S_5 = 1; otherwise 0
   inputs: IL1 (activates)
   IL1 is a positive regulator for GCSF.
- TLR_M: level 1 if S_11 = 1; otherwise 0
   inputs: lTLR (activates)
   TLR_M is activated by ITLR.
- ROS_H: level 1 if S_5 = 1 and S_13 = 1 and not (S_20 = 1); otherwise 0
   inputs: FoxO3a_H (inhibits), TLR_H (activates), IL1 (activates)
   IL1 activates ROS_H in conjunction with TLR_H. FoxO3a_H is a negative regulator of ROS_H which expresses dominance over IL1.
- IL1: level 1 if S_21 = 1 and not (S_23 = 1) or S_25 = 1 and not (S_23 = 1) or S_15 = 1 and not (S_16 = 1) or S_4 = 1 and not (S_16 = 1); otherwise 0
   inputs: NfkB_H (activates), NfkB_M (activates), ROS_M (activates), PI3KAkt_H (inhibits), PI3KAkt_M (inhibits), ROS_H (activates)
   ROS_M, NfkB_M, ROS_H, and NfkB_H all activate IL1. PI3KAkt_M is a negative regulator of IL1 which expresses dominance over NfkB_M and ROS_M. PI3KAkt_H is a negative regulator of IL1 which expresses dominance over NfkB_H and ROS_H.
- CXCR4_H: level 1 if S_8 = 1 and not (S_19 = 1 or S_17 = 1 or S_2 = 1); otherwise 0
   inputs: GCSF (inhibits), CXCR7_H (inhibits), CXCL12_M (activates), Gfi1_H (inhibits)
   CXCL12_M activates CXCR7_H. Gfi1_H, GCSF, and CXCR7_H all inhibit CXCR4_H and express dominance over CXCL12_M.
- VCAM1_M: level 1 if S_25 = 1 or S_23 = 1 or not (S_25 = 1 or S_22 = 1 or S_23 = 1); otherwise 0
   inputs: NfkB_M (activates), Bcatenin_M (inhibits), PI3KAkt_M (activates)
   NfkB_M and PI3KAkt_M activate VCAM1_M. Bcatenin_M inhibits VCAM1_M.
- CXCL12_M: level 1 if S_26 = 1 and not (S_22 = 1 or S_2 = 1 or S_25 = 1); otherwise 0
   inputs: NfkB_M (inhibits), GCSF (inhibits), Cx43_M (activates), Bcatenin_M (inhibits)
   Cx43_M activates CXCL12_M. NfkB_M, GCSF, and Bcatenin_M are all negative regulators of CXCL12_M which express dominance over Cx43_M.
- GSK3B_H: level 1 if not (S_16 = 1); otherwise 0
   inputs: PI3KAkt_H (inhibits)
   PI3KAkt_H inhibits GSK3B_H.
- ERK_M: level 1 if S_21 = 1 or S_2 = 1 or S_3 = 1; otherwise 0
   inputs: GCSF (activates), ROS_M (activates), TLR_M (activates)
   TLR_M, ROS_M, and GCSF activate ERK_M.
- lTLR: level 1 if S_11 = 1; otherwise 0
   inputs: lTLR (activates)
   ITLR activates itself.
- ERK_H: level 1 if S_19 = 1 and not (S_9 = 1 or S_20 = 1) or S_6 = 1 and S_16 = 1 and not (S_9 = 1 or S_20 = 1) or S_1 = 1 and not (S_9 = 1 or S_20 = 1) or S_2 = 1 and not (S_9 = 1 or S_20 = 1) or S_17 = 1 and not (S_9 = 1 or S_20 = 1) or S_4 = 1 and not (S_9 = 1 or S_20 = 1); otherwise 0
   inputs: VLA4_H (activates), CXCR4_H (activates), FoxO3a_H (inhibits), GCSF (activates), CXCR7_H (activates), PI3KAkt_H (activates), ROS_H (activates), GSK3B_H (inhibits), Gfi1_H (activates)
   VLA4_H, ROS_H, Gfi1_H, GCSF, and CXCR7_H activate ERK_H. CXCR4_H activates ERK_H in conjunction with PI3KAkt_H. GSK3B_H and FoxO3a_H inhibit ERK_H and express dominance over VLA4_H, ROS_H, Gfi1_H, GCSF, CXCR7_H, and CXCR4_H.
- TLR_H: level 1 if S_11 = 1; otherwise 0
   inputs: lTLR (activates)
   TLR_H is activated by ITLR.
- Bcatenin_H: level 1 if not (S_9 = 1); otherwise 0
   inputs: GSK3B_H (inhibits)
   GSK3B_H inhibits Bcatenin_H.
- NfkB_H: level 1 if S_4 = 1 and not (S_20 = 1) or S_13 = 1 and not (S_20 = 1) or S_5 = 1 and S_16 = 1 and not (S_20 = 1); otherwise 0
   inputs: FoxO3a_H (inhibits), TLR_H (activates), PI3KAkt_H (activates), ROS_H (activates), IL1 (activates)
   ROS_H and TLR_H activate NfkB_H. IL1 activates NfkB_H in conjunction with PI3KAkt_H. FoxO3a_H inhibits NfkB_H and expresses dominance over IL1, ROS_H, and TLR_H.
- PI3KAkt_H: level 1 if S_1 = 1 and not (S_20 = 1) or S_4 = 1 and not (S_20 = 1) or S_6 = 1 and S_19 = 1 and not (S_20 = 1) or S_13 = 1 and not (S_20 = 1) or S_2 = 1 and not (S_20 = 1); otherwise 0
   inputs: VLA4_H (activates), CXCR4_H (activates), FoxO3a_H (inhibits), GCSF (activates), CXCR7_H (activates), TLR_H (activates), ROS_H (activates)
   VLA4_H, TLR_H, ROS_H and GCSF are positive regulators of PI3KAkt_H. CXCR4_H activates PI3KAkt_H in conjunction with CXCR7_H. FoxO3a_H inhibits PI3KAkt_H and expresses dominance over VLA4_H, TLR_H, ROS_H, GCSF, and CXCR4_H.
- Gfi1_H: level 1 if S_13 = 1 and not (S_17 = 1) or S_2 = 1 and not (S_17 = 1); otherwise 0
   inputs: GCSF (activates), TLR_H (activates), Gfi1_H (inhibits)
   TLR_H and GCSF activate Gfil_H. Gfi1_H inhibits itself and expresses dominance over TLR_H and GCSF.
- FoxO3a_M: level 1 if S_22 = 1 and not (S_10 = 1 or S_23 = 1) or S_21 = 1 and not (S_10 = 1 or S_23 = 1); otherwise 0
   inputs: ROS_M (activates), ERK_M (inhibits), Bcatenin_M (activates), PI3KAkt_M (inhibits)
   Bcatenin_M and ROS_M activate FoxO3a_M. PI3KAkt_M and ERK_M are negative regulators of FoxO3a_M which are dominant over ROS_M and Bcatenin_M.
- CXCR7_H: level 1 if S_8 = 1 and S_15 = 1; otherwise 0
   inputs: NfkB_H (activates), CXCL12_M (activates)
   CXCL12_M and NfkB_H both activate CXCR7_H.
- FoxO3a_H: level 1 if S_14 = 1 and not (S_16 = 1 or S_12 = 1) or S_4 = 1 and not (S_16 = 1 or S_12 = 1); otherwise 0
   inputs: Bcatenin_H (activates), ERK_H (inhibits), PI3KAkt_H (inhibits), ROS_H (activates)
   FoxO3a_H is activated by ROS_H and Bcatenin_H. ERK_H and PI3KAkt_H inhibit FoxO3a_H and express dominance over ROS_H and Bcatenin_H.
- ROS_M: level 1 if S_5 = 1 and S_3 = 1 and not (S_18 = 1); otherwise 0
   inputs: FoxO3a_M (inhibits), TLR_M (activates), IL1 (activates)
   TLR_M and IL1 are positive regulators of ROS_M. FoxO3a_M inhibits ROS_M and expresses dominance over IL1 and TLR_M.
- Bcatenin_M: level 1 if not (S_24 = 1 or S_18 = 1 or S_25 = 1); otherwise 0
   inputs: FoxO3a_M (inhibits), NfkB_M (inhibits), GSK3B_M (inhibits)
   NfkB_M, GSK3B_M, and FoxO3a_M all inhibit Bcatenin_M.
- PI3KAkt_M: level 1 if S_3 = 1 or S_21 = 1 or S_2 = 1; otherwise 0
   inputs: GCSF (activates), ROS_M (activates), TLR_M (activates)
   GCSF, ROS_M, and TLR_M are all positive regulators of PI3KAkt_M.
- GSK3B_M: level 1 if not (S_23 = 1); otherwise 0
   inputs: PI3KAkt_M (inhibits)
   PI3KAkt_M inhibits GSK3B_M.
- NfkB_M: level 1 if S_5 = 1 and S_23 = 1 or S_21 = 1 and S_10 = 1 or S_3 = 1; otherwise 0
   inputs: ROS_M (activates), ERK_M (activates), TLR_M (activates), PI3KAkt_M (activates), IL1 (activates)
   TLR_M activates NfkB_M. ROS_M activates NfkB_M in conjunction with ERK_M. IL1 activates NfkB_M in conjunction with PI3KAkt_M.
- Cx43_M: level 1 if S_26 = 1; otherwise 0
   inputs: Cx43_M (activates)
   Cx43_M activates itself.

This is Pro-inflammatory Tumor Microenvironment in Acute Lymphoblastic Leukemia (SBML model, repository sybila/biodivine-boolean-models).

Publication: PMID 27594840

Lineage fate decisions of hematopoietic cells depend on intrinsic factors and extrinsic signals provided by the bone marrow microenvironment, where they reside. Abnormalities in composition and function of hematopoietic niches have been proposed as key contributors of acute lymphoblastic leukemia (ALL) progression. Our previous experimental findings strongly suggest that pro-inflammatory cues contribute to mesenchymal niche abnormalities that result in maintenance of ALL precursor cells at the expense of normal hematopoiesis. Here, we propose a molecular regulatory network interconnecting the major communication pathways between hematopoietic stem and progenitor cells (HSPCs) and mesenchymal stromal cells (MSCs) within the BM. Dynamical analysis of the network as a Boolean model reveals two stationary states that can be interpreted as the intercellular contact status. Furthermore, simulations describe the molecular patterns observed during experimental proliferation and activation. Importantly, our model predicts instability in the CXCR4/CXCL12 and VLA4/VCAM1 interactions following microenvironmental perturbation due by temporal signaling from Toll like receptors (TLRs) ligation. Therefore, aberrant expression of NF-κB induced by intrinsic or extrinsic factors may contribute to create a tumor microenvironment where a negative feedback loop inhibiting CXCR4/CXCL12 and VLA4/VCAM1 cellular communication axes allows for the maintenance of malignant cells.